MNXR173788: 7,9,9'-tricis-neurosporene:quinone oxidoreductase

Reaction: 7,7',9,9'-tetra-cis-lycopene (MNXM1094326) + a quinol (MNXM4100) = 7,9,9'-tri-cis-neurosporene (MNXM1370533) + C15602 (MNXM496895)
Not balanced or not checked.
Compounds:
- 7,7',9,9'-tetra-cis-lycopene (MNXM1094326; chebi:62466), C40H56, charge 0, SMILES CC(C)=CCC/C(C)=C/C=C\C(C)=C/C=C/C(C)=C/C=C/C=C(C)/C=C/C=C(C)\C=C/C=C(\C)CCC=C(C)C
- a quinol (MNXM4100; metacycM:Reduced-Quinones), C6H2O2*4, charge 0, SMILES [*]C1=C([*])C(O)=C([*])C([*])=C1O
- 7,9,9'-tri-cis-neurosporene (MNXM1370533; chebi:62463), C40H58, charge 0, SMILES CC(C)=CCC/C(C)=C/C=C\C(C)=C/C=C/C(C)=C/C=C/C=C(C)/C=C/C=C(/C)CC/C=C(\C)CCC=C(C)C
- C15602 (MNXM496895; seedM:cpd19168)
EC numbers: 1.3.5.6 (9,9'-di-cis-zeta-carotene desaturase)

The same reaction in each source database:
- ModelSEED rxn16501 (7,9,9'-tricis-neurosporene:quinone oxidoreductase; R09658): C15602 + 7,9,9'-tricis-Neurosporene = 7,9,7',9'-Tetra-cis-lycopene + p-Hydroquinone
